# TAS2R43
Class: G protein-coupled receptor
Family: Taste 2 receptors
Genes: human TAS2R43

Ligands:
- Cyclolinopeptide 1-Mso,3-Met-CL6 (agonist; pEC50 5.5; human; PMID 35364812)
- acesulfame (agonist; pEC50 2.5; human; PMID 15537898)
- aloin (agonist; pEC50 5.9; human; PMID 17702579)
- amarogentin (agonist; pEC50 4.1; human; PMID 20022913)
- aristolochic acid (agonist; pEC50 7.1; human; PMID 15537898)
- bengalensol (agonist; pEC50 5.4; human; PMID 32437139)
- grosheimin (agonist; pEC50 5.2; human; PMID 26406243)
- lactucopicrin (agonist; pEC50 6.3; human; PMID 36601079)
- saccharin (agonist; pEC50 2.8; human; PMID 15537898)
- 3-methylhexanal (antagonist; pIC50 4.1; human; PMID 27569025)
- GIV3727 (antagonist; pIC50 4.9; human; PMID 20537538)
- citronellal (antagonist; pIC50 4.1; human; PMID 27569025)
- cyclamate (antagonist; pIC50 2.3; human; PMID 28919036)